MNXR151908: isoflavone,NADPH:oxygen oxidoreductase (2'-hydroxylating)

Reaction: H(+) (MNXM1) + isoflavone (MNXM727228) + O2 (MNXM735438) + NADPH (MNXM738702) = NADP(+) (MNXM5) + 2'-Hydroxyisoflavone (MNXM734519) + H2O (WATER)
Mass and charge balanced.
Compounds:
- H(+) (MNXM1; mnx:PROTON), H, charge 1, SMILES [H+]
- isoflavone (MNXM727228; chebi:18220), C15H10O2, charge 0, SMILES O=C1C(C2=CC=CC=C2)=COC2=C1C=CC=C2
- O2 (MNXM735438; chebi:15379), O2, charge 0, SMILES O=O
- NADPH (MNXM738702; chebi:57783), C21H26N7O17P3, charge -4, SMILES NC(=O)C1=CN([C@@H]2O[C@H](COP(=O)([O-])OP(=O)([O-])OC[C@H]3O[C@@H](N4C=NC5=C4N=CN=C5N)[C@H](OP(=O)([O-])[O-])[C@@H]3O)[C@@H](O)[C@H]2O)C=CC1
- NADP(+) (MNXM5; chebi:58349), C21H25N7O17P3, charge -3, SMILES NC(=O)C1=CC=C[N+]([C@@H]2O[C@H](COP(=O)([O-])OP(=O)([O-])OC[C@H]3O[C@@H](N4C=NC5=C4N=CN=C5N)[C@H](OP(=O)([O-])[O-])[C@@H]3O)[C@@H](O)[C@H]2O)=C1
- 2'-Hydroxyisoflavone (MNXM734519; keggC:C02921), C15H10O3, charge 0, SMILES O=C1C(C2=C(O)C=CC=C2)=COC2=C1C=CC=C2
- H2O (WATER; mnx:WATER), H2O, charge 0, SMILES [H]O[H]
EC numbers: 1.14.13.89 (Transferred entry: 1.14.14.90)

The same reaction in each source database:
- ModelSEED rxn05099 (isoflavone,NADPH:oxygen oxidoreductase (2'-hydroxylating); R07371): NADPH + O2 + H+ + Isoflavone = H2O + NADP + 2'-Hydroxyisoflavone
